Activation, LXR leads to Up Regulation, SCD-1
Key event relationship 491, AOP-Wiki
Upstream event: Activation, LXR
Downstream event: Up Regulation, SCD-1

Part of:
- NR1I3 (CAR) suppression leading to hepatic steatosis (AOP 58)